Pathway: glycolysis
Organism: Lentinula edodes (Shiitake mushroom) (Lentinus edodes)

Class: Carbohydrate degradation

Sub-pathway: pyruvate from D-glyceraldehyde 3-phosphate
Step 1 of 5: Glyceraldehyde-3-phosphate dehydrogenase, gene gpd, UniProt Q9UR38, EC 1.2.1.12
  D-glyceraldehyde 3-phosphate + phosphate + NAD(+) = (2R)-3-phospho-glyceroyl phosphate + NADH + H(+) [RHEA:10300]
  Location: Cytoplasm
